Subunit: ARHGEF7
Organism: Homo sapiens

Complexes listed under this subunit:
1. ARHGEF7, GIT2 [KEGG-MEDICUS]